Pathway figure: Estrogen synthesis pathway in the ovary and brain
Paper: Estrogens and the risk of breast cancer: A narrative review of literature. Khayry Al-Shami, et al. Heliyon. 2023 Sep;9(9):e20224. PMC10559995, F2

Caption: Estrogen synthesis pathway in the ovary and brain. (A) Synthesis of estrogens begins with the production of pregnenolone from cholesterol, catalyzed by the cytochrome P450 side-chain cleavage enzyme (P450scc). The pregnenolone is transformed into progesterone by 3 b-hydroxysteroid dehydrogenase (3 b-HSD) in both thecal and granulosa cells. Progesterone is transformed to androgens by cytochrome P450 17a-hydroxylase (P45017a) and 17 b-hydroxysteroid dehydrogenase (17 b-HSD) in the thecal cells throughout the follicular phase. The transformation of E2 is enhanced by the aromatase enzyme (P450Arom) in granulosa cells. (B) Neurons express all of the mandatory enzymes for the production of estrogen to create brain estrogen [12].
